Organism: Mus musculus
Source: miRTarBase
Content: experimentally tested microRNA to target interactions; genes are those of the organism named

Weak evidence from HITS-CLIP聽, PMID 24038734 (1):
Chrdl1

microRNA: hsa-miR-3129-3p
